Organism: Homo sapiens

Receptors in cell-cell communication lists:
1. CSF1R (Macrophage colony-stimulating factor 1 receptor): listed by Baccin 2019 (via LIANA), CellCall (via LIANA), CellChatDB (via LIANA), CellChatDB v2, CellPhoneDB (via LIANA), CellPhoneDB v5, CellTalkDB, Cellinker (via LIANA), ConnectomeDB2025, EMBRACE (via LIANA), Guide to Pharmacology (via LIANA), HPMR (via LIANA), ICELLNET (via LIANA), ICELLNET v2, LRdb, NicheNet v1, NicheNet v2, OmniPath ligrecextra, Pavlicev 2017, Qiao 2014, Ramilowski 2015, Raredon 2019, connectomeDB2020, iTALK; CSF signalling; secreted signaling; KEGG: hsa04060; Signaling by Colony-Stimulating factor; ligand-receptor; Cytokine: RTK; secreted ligand; inferred from the human pair; literature supported; stimulation; CSF; PMID 26095744, 8355686, 7883784, 2408759, 22902366, 1702217, 22153499, 22483114, 26235028, 39416792, 24890514
2. SIRPA (Tyrosine-protein phosphatase non-receptor type substrate 1): listed by CellPhoneDB (via LIANA), CellTalkDB, LIANA consensus, NicheNet v2; PMID 32103204
3. CELSR3 (Cadherin EGF LAG seven-pass G-type receptor 3): listed by CellPhoneDB (via LIANA), LIANA consensus, NicheNet v1; predicted
4. CSF2RA (Granulocyte-macrophage colony-stimulating factor receptor subunit alpha): listed by LIANA consensus, NicheNet v1, NicheNet v2; predicted
5. CSF3R (Granulocyte colony-stimulating factor receptor): listed by LIANA consensus, NicheNet v1, NicheNet v2; predicted
6. CLDN11 (Claudin-11): listed by NicheNet v1; predicted
7. HLA-B (HLA class I histocompatibility antigen, B alpha chain): listed by Qiao 2014
8. SLC7A1 (High affinity cationic amino acid transporter 1): listed by CellPhoneDB (via LIANA)

Ligand: CSF1
Protein name: Macrophage colony-stimulating factor 1